Curated chemical-gene interactions, Comparative Toxicogenomics Database
Organism: organism not stated

The compound results in decreased activity of protein:
- CHRNA4 (PMID 19616570)

Interactions in context:
- the compound binds to and results in increased activity of AHR protein (PMID 22471748)
- the compound binds to and results in decreased activity of CHRNA7 protein (PMID 11334243, 16457470)
- the compound analog binds to and results in decreased activity of GRIN1 protein (PMID 18488496)
- the compound binds to and results in decreased activity of GRIN1 protein (PMID 18488496)
- IDO1 protein results in increased chemical synthesis of the compound analog (PMID 27020609)

Compound: Kynurenic Acid (MeSH D007736)
